# Itch-Ndfip1-Ube2l3 complex
Organism: Mus musculus
Source: CORUM 5.0

Subunits:
- Itch
- Ndfip1
- Ube2l3